Pathway figure: Chromatin modifications as therapeutic targets in MLL-rearranged Leukemia
Paper: Chromatin modifications as therapeutic targets in MLL-rearranged Leukemia. Aniruddha J. Deshpande, et al. Trends Immunol. ;33(11):563-570. PMC4034385, Fig.1
Candidate Homo sapiens genes, from OCR of the figure and alias matching: DOT1L, ELL3, ELL2, BRD4, PAFC

Caption: Of the several different complexes that are thought to be important for MLL-leukemogenesis, the Dot1l complex (a), the SEC complex (b) and the Brd4 complex (c) are depicted. Overlapping components are highlighted by enclosing with dotted rectangles. The Dot1l complex (DotCom) consists of the histone methyltransferase Dot1l and the MLL fusion partners AF10, AF9, ENL and AF17, along with components of the Wnt signaling pathway. The AEP/EAP and SEC complexes comprise of a number of unique and overlapping components and notably, several proteins in these complexes participate in fusions with MLL. The PAFc complex, which physically interacts with the N-terminal part of wild-type MLL as well as with MLL fusion genes is a multi-protein complex that consists of the core components PAF1, LEO1, CDC73, CTR9 and WDR61 (reviewed in()). Recently, BRD4 was shown to co-purify with some components of both the SEC as well as the PAFc complexes; however, it is yet unclear whether BRD4 is part of the MLL-AF9/PAFc/SEC multi-subunit complex or if it associates with PAFc/SEC in other complexes which are independent from the MLL-fusion protein.
